Automatic matches of the figure's words to Homo sapiens gene names (unchecked): YTHDF2, GSK3B, CA1, GSKIP, CYC1, CAT
Automatic matches of the figure's words to Mus musculus gene names (unchecked): Ythdf2, di, Br, Gsk3b, Gskip, da, Cycl, Cyc1, Cat

Caption: Diagram showing the effect of miR‐6125 on the YTHDF2‐GSK3β‐β‐catenin‐Cyclin D1 signalling pathway
Paper: Downregulation of microRNA‐6125 promotes colorectal cancer growth through YTHDF2‐dependent recognition of N6‐methyladenosine‐modified GSK3β. Hongyan Li, et al. Clin Transl Med. 2021 Oct;11(10):e602. PMC8516342, F8
Pathway figure: Downregulation of microRNA‐6125 promotes colorectal cancer growth through YTHDF2‐dependent recognition of N6‐methyladenosine‐modified GSK3B
